Pathway figure: Summary of pathways affected by 5-HTR1E serotonin receptor activation
Paper: The discovery, structure, and function of 5-HTR1E serotonin receptor. Vinay Kumar Sharma, et al. Cell Commun Signal. 2023;21(6):235. PMC10506339, F1
Possible Homo sapiens genes, matched automatically to the figure's text: KRAS, HRAS, NRAS, LRPAP1, EIF2AK3, MAP2K7, MAP2K1, MAP2K2, EXOSC1, H3P6

Caption: A summary of pathways affected by 5-HTR1E serotonin receptor activation. (A) Gαi-mediated RAS-Rap signaling pathway in serotonin (5-HT) induced 5-HTR1E overexpressing NIH3T3 mouse cells is shown on the left side. (B) 5-HTR1E-mediated signaling pathway which inhibit SRC/ERK/AKT signaling followed by proliferation in ovarian cancer cells is depicted on the right side. Created with BioRender.com
